STP1 (SGD:S000002871)
Organism: Saccharomyces cerevisiae S288C
Type: Gene Ontology causal activity model

Annotated activities:
- STP1 has DNA-binding transcription activator activity, RNA polymerase II-specific [mutant phenotype: PMID 11212916]
- STP1 has RNA polymerase II cis-regulatory region sequence-specific DNA binding [direct assay: PMID 11212916]
- STP1 acts in positive regulation of DNA-templated transcription [direct assay: PMID 11212916]
- STP1 acts in positive regulation of transcription by RNA polymerase II [mutant phenotype: PMID 10648791]
- STP1 has zinc ion binding [automatically integrated combinatorial: PMID 30358795]
Other statements:
- STP1 (located in cytoplasm) [direct assay: PMID 21127045]
- STP1 (located in nucleus) [direct assay: PMID 1588961]
- STP1 (located in plasma membrane) [direct assay: PMID 21127045]